Pathway figure: Post-Translational Regulations of Transcriptional Activity of RUNX2
Paper: Post-Translational Regulations of Transcriptional Activity of RUNX2. Hyun-Jung Kim, et al. Mol Cells. 2020 Feb 29;43(2):160-167. PMC7057842, F2
Automatic matches of the figure's words to Homo sapiens gene names (unchecked): PIN1, RUNX2, GSK3B, CDK4
Automatic matches of the figure's words to Mus musculus gene names (unchecked): Pin1, ac, Runx2, Gsk3b, Cdk4, Mp

Caption: Upon the activation of FGF/FGFR-Erk MAPK signaling pathway, RUNX2 is stabilized and transactivated by multiple post-translational modification cascades: phosphorylation by Erk MAPK, prolyl isomerization by Pin1, acetylation by HAT. Phosphorylation of RUNX2 by GSK3β and cyclin D1/CDK4 induces ubiquitin-proteasomal degradation of RUNX2. BMP/BMPR stimulates p300-mediated RUNX2 acetylation by protecting RUNX2 from Smurf1-mediated degradation.
